Relations of Homo sapiens TRAV17 in Comparative Toxicogenomics Database, through Pathway Commons

TRAV17 is affected by 17beta-estradiol [PMID 22217510]; norethisterone acetate [PMID 22217510].